SOR1 (SGD:S000003920)
GO-CAM causal activity model. Organism: Saccharomyces cerevisiae S288C.

Annotated activities:
- SOR1 has L-iditol 2-dehydrogenase (NAD+) activity [PMID 26996892]
- SOR1 acts in hexose metabolic process [PMID 8125328]
- SOR1 has zinc ion binding [PMID 30358795]
Other statements:
- L-iditol 2-dehydrogenase (NAD+) activity
- SOR1 has no recorded location [GO_REF:0000015]